Text mining of the figure suggests these Homo sapiens genes: TGFA, IGF1, IL1A, EGFR, IRS1, TRAF2, GRB2, MAP3K7, MAP3K1, PDK1, RAF1

Caption: Full network comparison of the original canonical pathway and the inferred cell-type-specific pathway. A) Provided by DREAM 4 challenge, the original canonical pathway contains 40 nodes connected by 58 edges: 4 nodes in green represent 4 cytokine receptor which originate signals; 7 nodes in blue or magenta represent observed phosphoprotein with activity measurements; 2 nodes in red represent proteins that are inhibited under some experimental conditions; and 27 hidden nodes in grey have no experimental observation; B) Predicted cell-type-specific pathway activated in HepG2 cell lines, with 37 nodes connected by 47 edges as determined by our algorithm.
Paper: Signaling network prediction by the Ontology Fingerprint enhanced Bayesian network. Tingting Qin, et al. BMC Syst Biol. 2012;6(Suppl 3):S3-S3. PMC3524013, Figure 3
Pathway figure: Full network comparison of the original canonical pathway and the inferred cell-type-specific pathway
